photosystem I P700 chlorophyll a apoprotein A2
KEGG ortholog K02690
Symbol: psaB
EC: 1.97.1.12

Reactions catalysed:
  Reduced plastocyanin + Oxidized ferredoxin + hn <=> Oxidized plastocyanin + Reduced ferredoxin (R09542)

Pathways:
  Photosynthesis (map00195)
  Metabolic pathways (map01100)

Modules:
  Photosystem I (M00163)

Functional classification:
  KEGG Orthology (KO) > Brite Hierarchies > Protein families: metabolism > Photosynthesis proteins
  Enzymes > 1. Oxidoreductases > 1.97  Other oxidoreductases > 1.97.1  Sole sub-subclass for oxidoreductases that do not belong in the other subclasses > 1.97.1.12  photosystem I
  Photosynthesis proteins > Photosystem and electron transport system > Photosystem I (P700 chlorophyll a) [OT] > Main subunits

Genes in model organisms:
  Arabidopsis thaliana (thale cress): psaB
  Oryza sativa japonica (Japanese rice): psaB
  Synechocystis sp. PCC 6803: psaB

References:
  Smart LB and McIntosh L. Expression of photosynthesis genes in the cyanobacterium Synechocystis sp. PCC 6803: psaA-psaB and psbA transcripts accumulate in dark-grown cells. Plant Mol Biol 17:959-71 (1991) PMID:1932686
  Chitnis PR. PHOTOSYSTEM I: Function and Physiology. Annu Rev Plant Physiol Plant Mol Biol 52:593-626 (2001) doi:10.1146/annurev.arplant.52.1.593
